RHEA:53348: tRNA-dihydrouridine(20a/20b) synthase [NAD(P)(+)]

Enzyme classification: EC 1.3.1.90, tRNA-dihydrouridine(20a/20b) synthase [NAD(P)(+)]
Equation: 5,6-dihydrouridine(20a) in tRNA + NAD(+) = uridine(20a) in tRNA + NADH + H(+)
Participants:
- 5,6-dihydrouridine(20a) in tRNA: GENERIC:13536; reactive part 5,6-dihydrouridine 5'-phosphate residue (CHEBI:74443, position 20a)
- NAD(+) [NAD(1−)]: CHEBI:57540; formula C21H26N7O14P2, charge -1; SMILES NC(=O)c1ccc[n+]([C@@H]2O[C@H](COP(=O)([O-])OP(=O)([O-])OC[C@H]3O[C@@H](n4cnc5c(N)ncnc54)[C@H](O)[C@@H]3O)[C@@H](O)[C@H]2O)c1
- uridine(20a) in tRNA: GENERIC:13535; reactive part UMP residue (CHEBI:65315, position 20a)
- NADH [NADH(2−)]: CHEBI:57945; formula C21H27N7O14P2, charge -2; SMILES NC(=O)C1=CN([C@@H]2O[C@H](COP(=O)([O-])OP(=O)([O-])OC[C@H]3O[C@@H](n4cnc5c(N)ncnc54)[C@H](O)[C@@H]3O)[C@@H](O)[C@H]2O)C=CC1
- H(+) [hydron]: CHEBI:15378; formula H, charge 1; SMILES [H+]
Reaction SMILES (left to right): *O[C@H]1[C@@H](O)[C@H](N2CCC(=O)NC2=O)O[C@@H]1COP(*)(=O)[O-].NC(=O)C1=CC=C[N+]([C@@H]2O[C@H](COP(=O)([O-])OP(=O)([O-])OC[C@H]3O[C@@H](N4C=NC5=C4N=CN=C5N)[C@H](O)[C@@H]3O)[C@@H](O)[C@H]2O)=C1>>*O[C@H]1[C@@H](O)[C@H](N2C=CC(=O)NC2=O)O[C@@H]1COP(*)(=O)[O-].NC(=O)C1=CN([C@@H]2O[C@H](COP(=O)([O-])OP(=O)([O-])OC[C@H]3O[C@@H](N4C=NC5=C4N=CN=C5N)[C@H](O)[C@@H]3O)[C@@H](O)[C@H]2O)C=CC1.[H+]
Status: approved, chemically balanced.
Gene Ontology function: GO:0102266 tRNA-dihydrouridine20a synthase activity
Cross-references: MetaCyc RXN-12475
Specific form of: a 5,6-dihydrouridine in tRNA + NAD(+) = a uridine in tRNA + NADH + H(+) (RHEA:54452)

Enzymes curated in Swiss-Prot (27 proteins, 27 organisms):
- Saccharomyces cerevisiae (strain ATCC 204508 / S288c) (Baker's yeast): DUS4, tRNA-dihydrouridine(20a/20b) synthase [NAD(P)+] (Q06063; physiological direction right-to-left; experimental; PMID:14970222)
- Escherichia coli (strain K12): dusA, tRNA-dihydrouridine(20/20a) synthase (P32695; curator inference; PMID:22123979)
- Escherichia coli O157:H7: dusA, tRNA-dihydrouridine(20/20a) synthase (Q8X5V6; by sequence model)
- Escherichia coli O6:H1 (strain CFT073 / ATCC 700928 / UPEC): dusA, tRNA-dihydrouridine(20/20a) synthase (Q8FB30; by sequence model)
- Haemophilus ducreyi (strain 35000HP / ATCC 700724): dusA, tRNA-dihydrouridine(20/20a) synthase (Q7VNV2; by sequence model)
- Haemophilus influenzae (strain ATCC 51907 / DSM 11121 / KW20 / Rd): dusA, tRNA-dihydrouridine(20/20a) synthase (P44794; by sequence model)
- Homo sapiens (Human): DUS4L, tRNA-dihydrouridine(20a/20b) synthase [NAD(P)+]-like (O95620; physiological direction right-to-left; curator inference; PMID:34798057)
- Mus musculus (Mouse): Dus4l, tRNA-dihydrouridine(20a/20b) synthase [NAD(P)+]-like (Q32M08; physiological direction right-to-left; by similarity)
- Pasteurella multocida (strain Pm70): dusA, tRNA-dihydrouridine(20/20a) synthase (Q9CL29; by sequence model)
- Pseudomonas aeruginosa (strain ATCC 15692 / DSM 22644 / CIP 104116 / JCM 14847 / LMG 12228 / 1C / PRS 101 / PAO1): dusA, tRNA-dihydrouridine(20/20a) synthase (Q9I048; by sequence model)
- Pseudomonas putida (strain ATCC 47054 / DSM 6125 / CFBP 8728 / NCIMB 11950 / KT2440): dusA, tRNA-dihydrouridine(20/20a) synthase (Q88KX0; by sequence model)
- Pseudomonas syringae pv. tomato (strain ATCC BAA-871 / DC3000): dusA, tRNA-dihydrouridine(20/20a) synthase (Q884G7; by sequence model)
- Salmonella typhi: dusA, tRNA-dihydrouridine(20/20a) synthase (Q8Z1T1; by sequence model)
- Salmonella typhimurium (strain LT2 / SGSC1412 / ATCC 700720): dusA, tRNA-dihydrouridine(20/20a) synthase (Q8ZKH4; by sequence model)
- Schizosaccharomyces pombe (strain 972 / ATCC 24843) (Fission yeast): dus4, tRNA-dihydrouridine(20a/20b) synthase [NAD(P)+] (O74553; physiological direction right-to-left; by similarity)
- Shewanella oneidensis (strain ATCC 700550 / JCM 31522 / CIP 106686 / LMG 19005 / NCIMB 14063 / MR-1): dusA, tRNA-dihydrouridine(20/20a) synthase (Q8EAJ0; by sequence model)
- Shigella flexneri: dusA, tRNA-dihydrouridine(20/20a) synthase (Q7UBC5; by sequence model)
- Synechocystis sp. (strain ATCC 27184 / PCC 6803 / Kazusa): dus2, tRNA-dihydrouridine(20/20a) synthase (P72872; by sequence model)
- Thermus thermophilus (strain ATCC 27634 / DSM 579 / HB8): dus, tRNA-dihydrouridine(20/20a) synthase (Q5SMC7; by sequence model)
- Vibrio cholerae serotype O1 (strain ATCC 39315 / El Tor Inaba N16961): dusA, tRNA-dihydrouridine(20/20a) synthase (Q9KUX9; by sequence model)
- Vibrio parahaemolyticus serotype O3:K6 (strain RIMD 2210633): dusA, tRNA-dihydrouridine(20/20a) synthase (Q87L85; by sequence model)
- Vibrio vulnificus (strain CMCP6): dusA, tRNA-dihydrouridine(20/20a) synthase (Q8CWK7; by sequence model)
- Xanthomonas campestris pv. campestris (strain ATCC 33913 / DSM 3586 / NCPPB 528 / LMG 568 / P 25): dusA, tRNA-dihydrouridine(20/20a) synthase (Q8P3X4; by sequence model)
- Xanthomonas citri pv. citri (strain 306): dusA, tRNA-dihydrouridine(20/20a) synthase (Q8PFF8; by sequence model)
- Xylella fastidiosa (strain 9a5c): dusA, tRNA-dihydrouridine(20/20a) synthase (Q9PGB5; by sequence model)
- Xylella fastidiosa (strain Temecula1 / ATCC 700964): dusA, tRNA-dihydrouridine(20/20a) synthase (Q87AY2; by sequence model)
- Yersinia pestis: dusA, tRNA-dihydrouridine(20/20a) synthase (Q8ZJ14; by sequence model)

Literature: PMID:22123979, PMID:14970222
